SEN177
Type: synthetic organic

Targets:
glutaminyl-peptide cyclotransferase [QPCT] (inhibitor, inhibition; pKi 7.7; human; PMID 34000808)
glutaminyl-peptide cyclotransferase [QPCT] (inhibitor, inhibition; pIC50 7.8; human; PMID 31411468)
glutaminyl-peptide cyclotransferase like [QPCTL] (inhibitor, inhibition; pIC50 6.5; human; PMID 38097557)